SIX1
Organism: Homo sapiens

Complexes listed under this subunit:
1. EYA2, SIX1 [PDB; PDB:4egc]
2. EYA1-SIX1 complex: SIX1, EYA1 [CORUM, hu.MAP3; PMID 11734542]